EC 1.3.1.31: 2-enoate reductase (BRENDA) (part 1 of 2)
Synonyms: Achr-OYE3, Achr-OYE4, acylate:NAD+ DELTA2 oxidoreductase, enoate reductase, ERED, ERED xenobiotic reductase B, KYE1, LacER, NADPH dehydrogenase 1, NCR, old yellow enzyme, OPR1, OPR3, reductase, 2-enoate, SYE-4, XenA, XenB, yellow enzyme, Yers-ER, YqjM
KEGG pathways: Microbial metabolism in diverse environments; Phenylalanine metabolism
MetaCyc pathways: 2-chloroacrylate degradation I; detoxification of reactive carbonyls in chloroplasts

Preiss, U.; White, H.; Simon, H. Additional enoates amd other alpha,beta-unsaturated carbonyl compounds as substrates for the enoate reductase from Clostridium tyrobutyricum, influence of elevated hydrogen pressure on the reduction rate (1989), DECHEMA Biotechnol. Conf., 3, 189-192.
Organisms: Clostridium tyrobutyricum
Substrates and products: (2E)-2-methyl-3-phenylacrylic acid + electron donor -> 2-methyl-3-phenylpropanoic acid + electron acceptor; (2E)-2-methyl-3-phenylbut-2-enoic acid + electron donor -> 2-methyl-3-phenylbutanoic acid + electron acceptor; (2E)-2-methylbut-2-enedioic acid + electron donor -> 2-methylbutanedioic aicd + electron acceptor; (2E)-3-phenylacrylic acid + electron donor -> 3-phenylpropanoic acid + electron acceptor; (2E)-4-methoxy-2-methyl-4-oxobut-2-enoic acid + electron donor -> 4-methoxy-2-methyl-4-oxobutanoic acid + electron acceptor; (2E)-4-methoxy-3-methyl-4-oxobut-2-enoic acid + electron donor -> 4-methoxy-3-methyl-4-oxobutanoic acid + electron acceptor; (2E,4E)-2,3,5,8-tetramethylnona-2,4,7-trienoic acid + electron donor -> ? + electron acceptor; (2E,4E)-2,3-dimethylhexa-2,4-dienoic acid + electron donor -> ? + electron acceptor; (E)-2-oxo-4-phenyl-3-butenoate + NADH -> 2-oxo-4-phenyl-3-butanoate + NAD+ (18% of the activity with butenoate); (E)-3-methyl-2-oxo-4-phenyl-3-butenoate + NADH -> 3-methyl-2-oxo-4-phenyl-3-butenoate + NAD+ (27% of the activity with butenoate); 12-phenyldodec-2-enoic acid + electron donor -> 12-phenyldodecanoic acid + electron acceptor; butenoate + NADH -> butanoate + NAD+; hexa-2,4-dienoic acid + electron donor -> ? + electron acceptor; oct-2-en-4-ynoic acid + electron donor -> ? + electron acceptor
Cofactors: FAD (contains 1 mol per mol of subunit); FMN (contains 1 mol per mol of subunit); NADH
KM: 0.01 mM for 12-phenyldodec-2-enoic acid; 0.029 mM for (2E)-2-methyl-3-phenylacrylic acid; 0.037 mM for (2E)-2-methyl-3-phenylbut-2-enoic acid; 0.15 mM for (2E)-3-phenylacrylic acid; 1.4 mM for oct-2-en-4-ynoic acid; 1.7 mM for 4-methoxy-2-methyl-4-oxobutanoic acid; 7.4 mM for (2E)-2-methylbut-2-enedioic acid; 16.2 mM for 4-methoxy-3-methyl-4-oxobutanoic acid

Krause, G.; Simon, H. Design and application of sensitive enzyme immunoassays specific for clostridial enoate reductase (1989), Z. Naturforsch. C, 44, 345-352.
Organisms: Clostridium sporogenes, Clostridium tyrobutyricum, Moorella thermoacetica
Substrates and products: butenoate + NADH -> butanoate + NAD+ [Moorella thermoacetica, Clostridium sporogenes, Clostridium tyrobutyricum]
Cofactors: NADH [Moorella thermoacetica, Clostridium sporogenes, Clostridium tyrobutyricum]
Specific activity: design and application of sensitive enzyme immunoassays specific for clostridial enoate reductase [Moorella thermoacetica, Clostridium sporogenes, Clostridium tyrobutyricum]

Verhaert, R.M.D.; Tyrakowska, B.; Hilhorst, R.; Schaafsma, T.J.; Veeger, C. Enzyme kinetics in reversed micelles. 2. Behaviour of enoate reductase (1990), Eur. J. Biochem., 187, 73-79.
Organisms: Clostridium sp.
Reaction and mechanism: butanoate + NAD+ = but-2-enoate + NADH + H+ (ping-pong mechanism in aqueous solution); butanoate + NAD+ = but-2-enoate + NADH + H+ (enzyme kinetics in reversed micelles)
Substrates and products: 2-methylbutenoate + NADH -> 2-methylbutanoate + NAD+; butenoate + NADH -> butanoate + NAD+
Cofactors: NADH
Inhibitors (-): 2-methylbutenoate (in all reversed micellar solutions inhibition by the enoate is observed at an overall concentration of 0.5-5 mM, implying that a concentration of substrate equal to the Km value in aqueous solution may already cause inhibition in reversed micelles)
KM: 0.02 mM for NADH (in 50 mM HEPES, pH 7.0, ionic strength 0.05 M); 6 mM for 2-methylbutenoate (in 50 mM HEPES, pH 7.0, ionic strength 0.05 M)

Thanos, I.; Deffner, A.; Simon, H. Reductions of 2-enals, dehydrogenation of saturated aldehydes and their racemisation (1988), Biol. Chem. Hoppe-Seyler, 369, 451-460.
Organisms: Clostridium kluyveri, Clostridium tyrobutyricum
Substrates and products: (E)-2-methyl-2-butenoate + NADH -> 2-methylbutanoate + NAD+ [Clostridium kluyveri, Clostridium tyrobutyricum]; butenoate + NADH -> butanoate + NAD+ [Clostridium kluyveri, Clostridium tyrobutyricum]
Cofactors: NADH [Clostridium kluyveri, Clostridium tyrobutyricum]
Oxidation stability: relatively stable in presence of oxygen, 50% loss of activity after 30 h [Clostridium tyrobutyricum]

Thanos, I.; Bader, J.; Guenther, H.; Neumann, S.; Krauss, F.; Simon, H. Electroenzymatic and electromicrobial reduction: preparation of chiral compounds (1987), Methods Enzymol., 136, 302-317.
Organisms: Clostridium tyrobutyricum
Substrates and products: (E)-2-methyl-2-butenoate + NADH -> 2-methylbutanoate + NAD+; (E)-2-methylbutenoate + NADH -> (R)-2-methylbutanoate + NAD+; (E)-2-methylbutenoate + reduced methylviologen -> (R)-2-methylbutanoate + methyl viologen; (E)-geraniate + NADH -> ?; (Z)-2-bromocinnamate + NADH -> 3-(2-bromophenyl)propionate + NAD+; (Z)-geraniate + NADH -> ?; butenoate + NADH -> butanoate + NAD+; butenoate + reduced methyl viologen -> butanoate + methyl viologen; cinnamate + NADH -> phenylpropionate + NAD+
Cofactors: NADH
Inhibitors (-): Aliphatic carboxylates; methyl viologen; NAD+; phenyl propionate; reduced methyl viologen
Ki: 0.84 mM for NAD+; 10 mM for reduced methyl viologen; 20 mM for methyl viologen; 30 mM for phenyl propionate
KM: 0.012 mM for NADH; 0.013 mM for cinnamate; 0.014 mM for (E)-geraniate; 0.1 mM for (Z)-geraniate; 0.4 mM for reduced methyl viologen; 0.5 mM for (Z)-2-bromocinnamate; 1.5 mM for butenoate
Specific activity: 20 µmol/min/mg ((E)-2-methylbutenoate)
pH optimum: 5.2
pH range: 4.5-6.2 (about 65% of maximal activity at pH 4.5 and at pH 6.2)
Stability: enzyme immobilized in calcium alginate gel, used in operation for 2 weeks, half-life of about 200 h

Thanos, I.C.G.; Simon, H. Electro-enzymic viologen-mediated stereospecific reduction of 2-enoates with free and immobilized enoate reductase on cellulose filters or modified carbon electrodes (1987), J. Biotechnol., 6, 13-29.
Organisms: Clostridium tyrobutyricum
Substrates and products: (E)-2-methyl-3-phenyl-2-propenoate + reduced methyl viologen -> (R)-2-methyl-3-phenylpropanoate + methyl viologen; (E)-2-methylbutenoate + reduced methylviologen -> (R)-2-methylbutanoate + methyl viologen; butenoate + NADH -> butanoate + NAD+
Cofactors: NADH
Inhibitors (-): reduced methyl viologen
Ki: 10 mM for reduced methyl viologen
KM: 0.4 mM for reduced methyl viologen
Stability: half-life of 150 h during operation, in the immobilized form on filter paper. Half-life: 350 h, electrode immobilized enzyme

Kuno, S.; Bacher, A.; Simon, H. Structure of enoate reductase from a Clostridium tyrobutyricum (C. spec. La1) (1985), Biol. Chem. Hoppe-Seyler, 366, 463-472.
Organisms: Clostridium tyrobutyricum
Substrates and products: butenoate + NADH -> butanoate + NAD+
Cofactors: NADH
Metals and ions: Fe iron-sulfur protein, contains 4.7 mol Fe per mol of subunit
Subunits: dodecamer 12 * 70000, SDS-PAGE; dodecamer 12 * 73000, equilibrium sedimentation in guanidine hydrochloride
Molecular weight: 70000 12 * 70000, SDS-PAGE; 73000 12 * 73000, equilibrium sedimentation in guanidine hydrochloride; 800000 gel filtration; 940000 equilibrium ultracentrifugation
Storage: -18°C, pH 7, buffer containing 10 mM phosphate and 0.1 M KCl, formation of a dissociation product sedimenting at about 10 S
Specific activity (µmol/min/mg): 10.6

Bader, J.; Simon, H. ATP formation is coupled to the hydrogenation of 2-enoates in Clostridium sporogenes (1983), FEMS Microbiol. Lett., 20, 171-175.
Organisms: Clostridium sporogenes
Substrates and products: butenoate + NADH -> butanoate + NAD+; reduction of enoate is coupled to the formation of ATP
Cofactors: NADH

Giesel, H.; Simon, H. On the occurrence of enoate reductase and 2-oxo-carboxylate reductase in clostridia and some observations on the amino acid fermentation by Peptostreptococcus anaerobius (1983), Arch. Microbiol., 135, 51-57.
Organisms: Acetoanaerobium sticklandii, Clostridioides difficile, Clostridioides mangenotii, Clostridium botulinum, Clostridium oceanicum, Clostridium sporogenes, no activity in Clostridium butyricum, no activity in Clostridium pasteurianum, no activity in Clostridium propionicum, Paeniclostridium ghonii, Paeniclostridium sordellii, Paraclostridium bifermentans, Peptostreptococcus anaerobius, Tissierella praeacuta
Substrates and products: (E)-4-methyl-2-pentenoate + NADH -> 4-methylpentanoate + NAD+ [Acetoanaerobium sticklandii, Clostridium sporogenes, Clostridium botulinum, Clostridioides difficile, Paeniclostridium sordellii, Paraclostridium bifermentans, Clostridioides mangenotii, Paeniclostridium ghonii, Clostridium oceanicum, Tissierella praeacuta]; (E)-cinnamate + NADH -> phenylpropionate + NAD+ [Clostridium sporogenes, Clostridium botulinum, Clostridioides difficile, Paraclostridium bifermentans, Clostridioides mangenotii, Paeniclostridium ghonii, Clostridium oceanicum]; 2-methyl-2-butenoate + NADH -> 2-methylbutanoate + NAD+ [Clostridium botulinum, Clostridium oceanicum]; 3-methylpentenoate + NADH -> 3-methylpentanoate + NAD+ [Paraclostridium bifermentans, Clostridium oceanicum]; butenoate + NADH -> butanoate + NAD+ [Peptostreptococcus anaerobius, Acetoanaerobium sticklandii, Clostridium sporogenes, Clostridium botulinum, Clostridioides difficile, Paeniclostridium sordellii, Paraclostridium bifermentans, Clostridioides mangenotii, Paeniclostridium ghonii, Clostridium oceanicum, Tissierella praeacuta]; indolylacrylate + NADH -> indolepropionate + NAD+ [Clostridium botulinum]
Cofactors: NADH [Peptostreptococcus anaerobius, Acetoanaerobium sticklandii, Clostridium sporogenes, Clostridium botulinum, Clostridioides difficile, Paeniclostridium sordellii, Paraclostridium bifermentans, Clostridioides mangenotii, Paeniclostridium ghonii, Clostridium oceanicum, Tissierella praeacuta]

Giesel, H.; Simon, H. Immunological relationship of enoate reductases from different clostridia and the classification of Clostridium species La 1 (1983), FEMS Microbiol. Lett., 19, 43-45.
Organisms: Clostridium kluyveri, Clostridium sp., Clostridium sporogenes, Clostridium tyrobutyricum
Substrates and products: butenoate + NADH -> butanoate + NAD+ [Clostridium kluyveri, Clostridium sp., Clostridium sporogenes, Clostridium tyrobutyricum]
Cofactors: NADH [Clostridium kluyveri, Clostridium sp., Clostridium sporogenes, Clostridium tyrobutyricum]

Buehler, M.; Simon, H. On the kinetics and mechanism of enoate reductase (1982), Hoppe-Seyler's Z. Physiol. Chem., 363, 609-625.
Organisms: Clostridium kluyveri, Clostridium sp.
Reaction and mechanism: butanoate + NAD+ = but-2-enoate + NADH + H+ (bi bi ping pong mechanism) [Clostridium kluyveri, Clostridium sp.]
Substrates and products: (E)-2,5-dimethoxycinnamate + NADH -> 3-(2,5-dimethoxyphenyl)propionate + NAD+ [Clostridium sp.]; (E)-2-butenoate + NADH -> butanoate + NAD+ [Clostridium kluyveri, Clostridium sp.]; (E)-2-methyl-2-butenoate + NADH -> 2-methylbutanoate + NAD+ [Clostridium kluyveri, Clostridium sp.]; (E)-4-methyl-2-pentenoate + NADH -> 4-methylpentanoate + NAD+ [Clostridium kluyveri, Clostridium sp.]; (E)-cinnamate + NADH -> phenylpropionate + NAD+ [Clostridium kluyveri, Clostridium sp.]; (E)-o-hydroxycinnamate + NADH -> 3-(2-hydroxyphenyl)propionate + NAD+ [Clostridium kluyveri, Clostridium sp.]; (E)-p-(dimethylamino)cinnamate + NADH -> 3-(4-(dimethylamino)phenyl)propionate + NAD+ [Clostridium kluyveri, Clostridium sp.]; (E)-p-chlorocinnamate + NADH -> 3-(4-chlorophenyl)propionate + NAD+ [Clostridium kluyveri, Clostridium sp.]; (E)-p-methoxycinnamate + NADH -> 3-(4-methoxyphenyl)propionate + NAD+ [Clostridium kluyveri, Clostridium sp.]; (E)-p-nitrocinnamate + NADH -> 3-(4-nitrophenyl)propionate + NAD+ [Clostridium kluyveri, Clostridium sp.]; (E,E)-2,4-hexadienoate + NADH -> ? + NAD+ [Clostridium sp.]; (R,S)-1-methyl-3-phenylallenecarboxylate + NADH -> ? + NAD+ [Clostridium sp.]; (Z)-2-(formylamino)cinnamate + NADH -> 3-(4-(formylamino)phenyl)propionate + NAD+ [Clostridium kluyveri, Clostridium sp.]; (Z)-2-chloro-3-(p-chlorophenyl)acrylate + NADH -> 2-chloro-3-(4-chlorophenyl)propionate + NAD+ [Clostridium sp.]; (Z)-2-fluorocinnamate + NADH -> 3-(2-fluorophenyl)propionate + NAD+ [Clostridium sp.]; (Z)-3-chlorocinnamate + NADH -> 3-(3-chlorophenyl)propionate + NAD+ [Clostridium sp.]; butenoate + NADH -> butanoate + NAD+ [Clostridium kluyveri, Clostridium sp.]; monomethyl fumarate + NADH -> 4-methoxy-4-oxobutanoate + NAD+ [Clostridium sp.]; transhydrogenase activity: reduction of 3-acetylpyridine adenine dinucleotide by NADH [Clostridium kluyveri, Clostridium sp.]
Cofactors: NADH (the enzyme splits off exclusively the (4S)-hydrogen) [Clostridium kluyveri, Clostridium sp.]
Inhibitors (-): 3-Phenylpropionate (inhibits reduction of (E)-2-methyl-2-butenoate) [Clostridium kluyveri, Clostridium sp.]; 4-phenylbutanoate (inhibits reduction of (E)-2-methyl-2-butenoate) [Clostridium kluyveri, Clostridium sp.]; benzoate (inhibits reduction of (E)-2-methyl-2-butenoate) [Clostridium kluyveri, Clostridium sp.]; dicoumarol (blocks the NAD-binding domain) [Clostridium kluyveri, Clostridium sp.]; fumarate [Clostridium kluyveri, Clostridium sp.]; morin (blocks the NAD-binding domain) [Clostridium kluyveri, Clostridium sp.]; NAD+ (mixed-type inhibitor) [Clostridium kluyveri, Clostridium sp.]; phenylacetate (inhibits reduction of (E)-2-methyl-2-butenoate) [Clostridium kluyveri, Clostridium sp.]
pH optimum: pH-optima for transhydrogenase activity [Clostridium kluyveri, Clostridium sp.]

Egerer, P.; Buehler, M.; Simon, H. Rhein as an electron acceptor for various flavoproteins and for electron transport particles (1982), Hoppe-Seyler's Z. Physiol. Chem., 363, 627-633.
Organisms: Clostridium sp.
Substrates and products: (E)-2-methyl-2-butenoate + 4,5-dihydroxyanthraquinone-2-carboxylic acid -> 2-methylbutanoate + ?; (E)-2-methyl-2-butenoate + NADH -> 2-methylbutanoate + NAD+; butenoate + NADH -> butanoate + NAD+
Cofactors: NADH

Bader, J.; Kim, M.A.; Simon, H. The reduction of allyl alcohols by Clostridium species is catalyzed by the combined action of alcohol dehydrogenase and enoate reductase (1981), Hoppe-Seyler's Z. Physiol. Chem., 362, 809-820.
Organisms: Clostridium kluyveri, Clostridium sp.
Natural substrates and products: enzyme is involved in the reduction of allyl alcohols [Clostridium kluyveri, Clostridium sp.]
Substrates and products: (E)-2-methyl-2-butenoate + NADH -> 2-methylbutanoate + NAD+ [Clostridium kluyveri, Clostridium sp.]; butenoate + NADH -> butanoate + NAD+ [Clostridium kluyveri, Clostridium sp.]
Cofactors: NADH [Clostridium kluyveri, Clostridium sp.]

Bader, J.; Simon, H. The activities of hydrogenase and enoate reductase in two Clostridium species, their interrelationship and dependence on growth conditions (1980), Arch. Microbiol., 127, 279-287.
Organisms: Clostridium kluyveri, Clostridium sp.
Natural substrates and products: activity reaches a maximum in cells of the stationary phase [Clostridium kluyveri]
Substrates and products: butenoate + NADH -> butanoate + NAD+ [Clostridium kluyveri, Clostridium sp.]
Cofactors: NADH [Clostridium kluyveri, Clostridium sp.]

Buehler, M.; Giesel, H.; Tischer, W.; Simon, H. Occurrence and the possible physiological role of 2-enoate reductases (1980), FEBS Lett., 109, 244-246.
Organisms: Clostridium kluyveri, Clostridium sp., Clostridium sporogenes, Peptostreptococcus anaerobius
Substrates and products: (E)-4-methyl-2-pentenoate + NADH -> 4-methylpentanoate + NAD+ [Clostridium kluyveri, Clostridium sp., Clostridium sporogenes]; butenoate + NADH -> butanoate + NAD+ [Peptostreptococcus anaerobius, Clostridium kluyveri, Clostridium sp., Clostridium sporogenes]; cinnamate + NADH -> phenylpropionate + NAD+ [Clostridium kluyveri, Clostridium sp., Clostridium sporogenes]
Cofactors: NADH [Peptostreptococcus anaerobius, Clostridium kluyveri, Clostridium sp., Clostridium sporogenes]

Tischer, W.; Bader, J.; Simon, H. Purification and some properties of a hitherto-unknown enzyme reducing the carbon-carbon double bond of alpha, beta-unsaturated carboxylate anions (1979), Eur. J. Biochem., 97, 103-112.
Organisms: Clostridium kluyveri, Clostridium sp.
Substrates and products: (E)-2-butenoate + NADH -> butanoate + NAD+ [Clostridium kluyveri, Clostridium sp.]; (E)-2-methyl-2-butenoate + NADH -> 2-methylbutanoate + NAD+ [Clostridium kluyveri, Clostridium sp.]; (E)-3-methylpentenoate + NADH -> 3-methylpentanoate + NAD+ [Clostridium kluyveri, Clostridium sp.]; (E)-cinnamate + NADH -> phenylpropionate + NAD+ [Clostridium kluyveri, Clostridium sp.]; (Z)-3-methylpentenoate + NADH -> 3-methylpentanoate + NAD+ [Clostridium kluyveri, Clostridium sp.]; butenoate + NADH -> butanoate + NAD+ [Clostridium kluyveri]; butenoate + NADH -> butanoate + NAD+ (reverse reaction is energetically extremely unfavorable) [Clostridium sp.]; cinnamate + NADH -> phenylpropionate + NAD+ [Clostridium sp.]
Cofactors: FAD (enzyme contains 1 mol of FAD per mol of subunit) [Clostridium sp.]; NADH [Clostridium kluyveri, Clostridium sp.]
Metals and ions: Fe (iron-sulfur protein, contains 3.5-3.8 atoms of iron and 4.0 atoms of labile sulfur per subunit) [Clostridium sp.]
Inhibitors (-): Mersalyl (1 mM, complete inhibition) [Clostridium sp.]; O2 (in the reduced state the enzyme is inactivated in 1-2 min, about 3 h after the removal of oxygen, the activity is partially restored) [Clostridium sp.]; p-hydroxymercuribenzoate (0.1 mM, complete inhibition) [Clostridium sp.]
KM: Km-value for NADH is lower than 0.02 mM [Clostridium sp.]; 0.02 mM for cinnamate [Clostridium sp.]; 0.8 mM for (E)-2-butenoate [Clostridium sp.]; 1.67 mM for (E)-2-methyl-2-butenoate [Clostridium sp.]
Specific activity: 6.9 µmol/min/mg [Clostridium sp.]
Subunits: hexamer (6 * 78000, SDS-PAGE) [Clostridium sp.]
Molecular weight: 78000 Da (6 * 78000, SDS-PAGE) [Clostridium sp.]; 450000 Da (gel filtration) [Clostridium sp.]
pH optimum: 6 [Clostridium sp.]
Thermal stability: 55 °C (20 min, stable) [Clostridium sp.]
Storage: -20°C, phosphate buffer, pH 7.0, containing (E)-2-methyl-2-butenoate, EDTA, sucrose and 2-mercaptoethanol, repeatedly thawed and frozen, 50% loss of activity [Clostridium sp.]

Caldeira, J.; Feicht, R.; White, H.; Teixeira, M.; Moura, J.J.G.; Simon, H.; Moura, I. EPR and Moessbauer spectroscopic studies on enoate reductase (1996), J. Biol. Chem., 271, 18743-18748.
Organisms: Clostridium tyrobutyricum
Substrates and products: butenoate + NADH -> butanoate + NAD+
Cofactors: NADH
Metals and ions: Fe (presence of a [4Fe-4S]+2/+1 center, involvement of the iron-sulfur center in the enzyme mechanism)

Rohdich, F.; Wiese, A.; Feicht, R.; Simon, H.; Bacher, A. Enoate reductases of Clostridia: cloning, sequencing, and expression (2001), J. Biol. Chem., 276, 5779-5787.
Organisms: Clostridium tyrobutyricum, Moorella thermoacetica
Protein: enr (O52933) [Clostridium tyrobutyricum]; enr (O52935) [Moorella thermoacetica]
Substrates and products: (E)-2-methylbutenoate + NADH -> (R)-2-methylbutanoate + NAD+ [Clostridium tyrobutyricum, Moorella thermoacetica]; butenoate + NADH -> butanoate + NAD+ [Clostridium tyrobutyricum, Moorella thermoacetica]
Cofactors: NADH [Clostridium tyrobutyricum, Moorella thermoacetica]
Specific activity: 2.4 µmol/min/mg [Moorella thermoacetica]
Subunits: x * 73000, SDS-PAGE [Moorella thermoacetica]
Molecular weight: 73000 Da (x * 73000, SDS-PAGE) [Moorella thermoacetica]; 600000 Da (gel filtration) [Moorella thermoacetica]
pH optimum: 7.3 [Moorella thermoacetica]
pH range: 5-9 (active between pH 5.0 and pH 9.0) [Moorella thermoacetica]
Cloning: expressed in Escherichia coli growing under anaerobic conditions [Moorella thermoacetica]
Purification: recombinant enzyme [Moorella thermoacetica]

de Kraker, J.W.; Franssen, M.C.R.; Joerink, M.; de Groot, A.; Bouwmeester, H.J. Biosynthesis of costunolide, dihydrocostunolide, and leucodin. Demostration of cytochrome P450-catalyzed formation of the lactone ring present in sesquiterpene lactones of chicory (2002), Plant Physiol., 129, 257-268.
Organisms: Cichorium intybus
Protein: chicory
Natural substrates and products: (+)-costunolide + NADPH -> 11(S),13-dihydrocostunolide + NADP+ (part of the metabolization of (+)-costunolide to leucodin, overview); enzyme may be part of the O2-dependent cytochrome P450-enzyme (+)-costunolide synthase, pathway, overview
Substrates and products: (+)-costunolide + NADPH -> 11(S),13-dihydrocostunolide + NADP+
Cofactors: NADPH (dependent on, poor activity with NADH)
Activators (+): argon (34% activation); clotrimazole (slight activation); CO (atmosphere of 80% v/v with 20% v/v O2, 40% activation)
Inhibitors (-): aminobenzotriazole (slight inhibition); Metyrapone (slight inhibition)
Source tissue: root
Names used: enoate reductase

Chaparro-Riggers, J.F.; Rogers, T.A.; Vazquez-Figueroa, E.; Polizzi, K.M.; Bommarius, A.S. Comparison of three enoate reductases and their potential use for biotransformations (2007), Adv. Synth. Catal., 349, 1521-1531.
Organisms: Kluyveromyces lactis, Pseudomonas putida, Yersinia bercovieri
Protein: KYE1 (P40952) (strain ATCC 8585D-5) [Kluyveromyces lactis]; xenA (Q9R9V9) (xenobiotic reductase A showing enoate reductase activity) [Pseudomonas putida]; strain ATCC 43970 [Yersinia bercovieri]
Substrates and products: (R)-carvone + NADPH -> 2-methyl-5-(1-methylethenyl)cyclohexanone + NADP+ [Yersinia bercovieri, Kluyveromyces lactis, Pseudomonas putida]; 2-cyclohexen-1-one + NADH -> 2-cyclohexanone + NAD+ [Yersinia bercovieri, Kluyveromyces lactis, Pseudomonas putida]; 3-methyl-2-butenal + NADPH -> 3-methylbutanal + NADP+ [Yersinia bercovieri, Kluyveromyces lactis, Pseudomonas putida]; but-3-en-2-one + NADPH -> butan-2-one + NADP+ [Yersinia bercovieri, Kluyveromyces lactis, Pseudomonas putida]; cinnamaldehyde + NADPH -> ? [Yersinia bercovieri, Kluyveromyces lactis, Pseudomonas putida]; citral + NADPH -> 3-phenylpropanal + NADP+ [Yersinia bercovieri, Kluyveromyces lactis, Pseudomonas putida]; ethyl 3-(tetrahydrofuran)propanoate + NADP+ -> ? + NADPH [Yersinia bercovieri]; ethyl 3-(tetrahydrofuran)propanoate + NADPH -> ? + NADP+ [Kluyveromyces lactis, Pseudomonas putida]; ketoisophorone + NADPH -> (6R)-levodione [Yersinia bercovieri, Kluyveromyces lactis, Pseudomonas putida]; maleic anhydride + NADPH -> dihydrofuran-2,5-dione + NADP+ [Yersinia bercovieri, Kluyveromyces lactis, Pseudomonas putida]; maleimide + NADH + H+ -> pyrrolidine-2,5-dione + NAD+ [Yersinia bercovieri, Kluyveromyces lactis, Pseudomonas putida]; NADPH does not react at all in the presence of 2-cyclohexen-1-one and rarely in presence of maleimide [Yersinia bercovieri, Kluyveromyces lactis, Pseudomonas putida]; N-ethylmaleimide + NADPH -> N-ethylpyrrolidine-2,5-dione + NADP+ [Yersinia bercovieri, Kluyveromyces lactis, Pseudomonas putida]; trans,trans-2,4-hexadienal + NADPH -> ? [Yersinia bercovieri, Kluyveromyces lactis, Pseudomonas putida]
Cofactors: NADH (the enzymes shows very little or no activity with NADH) [Yersinia bercovieri, Kluyveromyces lactis, Pseudomonas putida]; NADPH (preferred cofactor) [Yersinia bercovieri, Kluyveromyces lactis, Pseudomonas putida]
Inhibitors (-): 2-cyclohexen-1-one (the addition of 260 mM 2-cyclohexen-1-one leads to a more than 30fold decrease of the half-life at 30°C) [Yersinia bercovieri]; not inhibited by 2-cyclohexanone [Yersinia bercovieri]
KM: 1.24 mM for NADPH (at 25°C and pH 7.5) [Yersinia bercovieri]
kcat: 1.97 s-1 for NADPH (at 25°C and pH 7.5) [Yersinia bercovieri]
Specific activity: 2.46 µmol/min/mg (highest specific activity with 10 mM N-ethylmaleimide in 200 mM sodium phosphate, at pH 7.5, 0.2 mM NADPH, at 25°C) [Kluyveromyces lactis]; 15.81 µmol/min/mg (highest specific activity with 10 mM maleimide in 200 mM sodium phosphate, at pH 7.5, 0.2 mM NADPH, at 25°C) [Yersinia bercovieri]; 25.82 µmol/min/mg (highest specific activity with 10 mM maleimide in 200 mM sodium phosphate, at pH 7.5, 0.2 mM NADPH, at 25°C) [Pseudomonas putida]
pH optimum: 7 [Yersinia bercovieri]
pH range: 6-8.5 [Yersinia bercovieri]
pH stability: 5-9.5 (the activity drops off sharply between pH 5-6 and pH 8.5-9.5) [Yersinia bercovieri]
Thermal stability: 30-45 °C (KYE1 has a half-life of 1146 min at 30°C, 210 min at 37°C, and less than 5 min at 45°C) [Kluyveromyces lactis]; 30-45 °C (XenA has a half-life of 600 min at 30°C, 99 min at 37°C, and less than 5 min at 45°C) [Pseudomonas putida]; 30-45 °C (Yers-ER has a half-life of more than 2160 min at 30°C, 1488 min at 37°C, and 117 min at 45°C) [Yersinia bercovieri]
Cloning: expressed in Escherichia coli BL21(DE3) [Yersinia bercovieri, Kluyveromyces lactis, Pseudomonas putida]
Purification: Ni2+-NTA bead chromatography [Yersinia bercovieri, Kluyveromyces lactis, Pseudomonas putida]
Names used: enoate reductase [Yersinia bercovieri, Kluyveromyces lactis, Pseudomonas putida]; KYE1 [Kluyveromyces lactis]; NADPH dehydrogenase 1 [Kluyveromyces lactis]; old yellow enzyme [Yersinia bercovieri, Kluyveromyces lactis, Pseudomonas putida]; XenA (xenobiotic reductase A showing enoate reductase activity toward 2-cyclohexen-1-one) [Pseudomonas putida]; Yers-ER [Yersinia bercovieri]

Stuermer, R.; Hauer, B.; Hall, M.; Faber, K. Asymmetric bioreduction of activated C:C bonds using enoate reductases from the old yellow enzyme family (2007), Curr. Opin. Chem. Biol., 11, 203-213.
Organisms: Burkholderia sp., Marchantia polymorpha, Rhodotorula sp., Saccharomyces cerevisiae, Rhodotorula
Protein: various red yeasts [Rhodotorula]
Substrates and products: 2,3-dimethylmaleimide + NADH -> trans-dimethylsuccinimide + NAD+ [Marchantia polymorpha]; 5-benzylidenethiazolidine-2,4-dione + NADH -> (5R)-5-benzyl-1,3-thiazolidine-2,4-dione + NAD+ [Rhodotorula sp., Rhodotorula]; alpha-methylmaleimide + NADH -> (R)-2-methylsuccinimide + NAD+ [Marchantia polymorpha]; chloroacrylic acid + NADPH -> (S)-2-chloropropionic acid + NADP+ [Burkholderia sp.]; citraconic anhydride + NADH -> ? [Marchantia polymorpha]; ketoisophorone + NAD(P)H -> (6R)-levodione + NAD(P)+ [Saccharomyces cerevisiae]
Cofactors: NAD(P)H [Saccharomyces cerevisiae]; NADH [Rhodotorula sp., Rhodotorula]; NADH (dependent on) [Marchantia polymorpha]; NADPH (dependent on) [Burkholderia sp.]
Names used: enoate reductase [Saccharomyces cerevisiae, Rhodotorula sp., Marchantia polymorpha, Burkholderia sp., Rhodotorula]

Stueckler, C.; Hall, M.; Ehammer, H.; Pointner, E.; Kroutil, W.; Macheroux, P.; Faber, K. Stereocomplementary bioreduction of alpha,beta-unsaturated dicarboxylic acids and dimethyl esters using enoate reductases: enzyme- and substrate-based stereocontrol (2007), Org. Lett., 9, 5409-5411.
Organisms: Bacillus subtilis, Solanum lycopersicum
Substrates and products: 2-methylenesuccinic acid + NAD(P)H -> (R)-2-methylsuccinic acid + NAD(P)+ [Bacillus subtilis, Solanum lycopersicum]; 2-methylfumaric acid + NAD(P)H -> 2-methylsuccinic acid + NAD(P)+ [Bacillus subtilis, Solanum lycopersicum]; 2-methylmaleic acid + NAD(P)H -> (R)-2-methylsuccinic acid + NAD(P)+ [Bacillus subtilis, Solanum lycopersicum]; dimethyl (2E)-2-methylbut-2-enedioate + NAD(P)H -> dimethyl (2R)-2-methylbutanedioate + dimethyl (2S)-2-methylbutanedioate + NAD(P)+ [Bacillus subtilis, Solanum lycopersicum]; dimethyl (2Z)-2-methylbut-2-enedioate + NAD(P)H -> dimethyl (2R)-2-methylbutanedioate + NAD(P)+ [Bacillus subtilis, Solanum lycopersicum]; dimethyl 2-methylidenebutanedioate + NAD(P)H -> dimethyl (2R)-2-methylbutanedioate + NAD(P)+ [Bacillus subtilis, Solanum lycopersicum]
Cofactors: NAD(P)H [Bacillus subtilis, Solanum lycopersicum]
Inhibitors (-): dimethyl (2E)-2-methylbut-2-enedioate [Bacillus subtilis]; dimethyl (2R)-2-methylbutanedioate [Bacillus subtilis]; dimethyl (2S)-2-methylbutanedioate [Bacillus subtilis]; dimethyl (2Z)-2-methylbut-2-enedioate [Bacillus subtilis]; dimethyl 2-methylidenebutanedioate [Bacillus subtilis]
Cloning: expressed in Escherichia coli [Bacillus subtilis, Solanum lycopersicum]
Names used: OPR1 [Solanum lycopersicum]; OPR3 [Solanum lycopersicum]; YqjM [Bacillus subtilis]

Richter, N.; Groeger, H.; Hummel, W. Asymmetric reduction of activated alkenes using an enoate reductase from Gluconobacter oxydans (2011), Appl. Microbiol. Biotechnol., 89, 79-89.
Organisms: Gluconobacter oxydans
Substrates and products: (E)-2-hexenal + NADPH -> hexanal + NADP+ (relative activity: 100%); (E)-3-nonen-2-one + NADPH -> nonan-2-one + NADP+ (relative activity: 61.6%); 2,6,6-trimethyl-2-cyclohexen-1,4-dione + NADPH -> ? (relative activity: 103%); 2-cyclohexen-1-one + NADPH -> ? (relative activity: 56.7%); 2-methylcyclopenten-1-one + NADPH -> ? (relative activity: 12.4%); citral + NADPH -> ? (relative activity: 34%)
Cofactors: FMN (required); NADH; NADPH (NADPH is preferred, showing an 8fold higher specific activity)
KM: 0.16 mM for NADPH (pH 7.0, 37°C); 0.82 mM for (E)-2-hexenal (pH 7.0, 37°C)
Molecular weight: 39240 Da (calculated from cDNA); 44000 Da (SDS-PAGE)
pH optimum: 5.5 (optimal activity in TEA buffer); 7 (optimal activity incitrate-phosphate buffer)
Temperature optimum: 30 °C (only 25% residual activity); 37 °C (assay at); 45 °C (optimal activity); 53 °C (only 25% residual activity)
Thermal stability: 4-30 °C (enzyme stable over 24 h); 59 °C (midpoint thermal inactivation)
Cloning: expressed as a His-tagged fusion protein in Escherichia coli
Renaturation: using Ni-NTA chromatography
Names used: enoate reductase

Liu, Y.J.; Pei, X.Q.; Lin, H.; Gai, P.; Liu, Y.C.; Wu, Z.L. Asymmetric bioreduction of activated alkenes by a novel isolate of Achromobacter species producing enoate reductase (2012), Appl. Microbiol. Biotechnol., 95, 635-645.
Organisms: Achromobacter sp.
Protein: I3V5V5 (JA81)
Substrates and products: (2E)-2-cyano-3-phenylprop-2-enoic acid + NADPH -> 2-cyano-3-phenylpropanoic acid + NADP+ (conversion rate measured using HPLC after 48 h. Conversion: 83%, ee: racemic); (2Z)-3-(4-chlorophenyl)-3-cyanoprop-2-enoic acid + NADPH -> (R)-3-(4-chlorophenyl)-3-cyano-propanoic acid + NADP+ (conversion rate measured using HPLC after 48 h. Conversion: 80%, ee: 94% (R)); (Z)-3-cyano-3-phenyl-propenoic acid + NADPH + H+ -> (R)-3-cyano-3-phenylpropanoic acid + NADP+ (highest enantiomeric excess of 98% ee is achieved at a glucose concentration of 1% (w/v) with a 47% conversion for an 18 h reaction. Concentration of 2-propanol also affects the activity and selectivity of the reaction, and a concentration of 5% (v/v) results in the best substrate conversion and ee value of product. Conversion rate measured using HPLC after 48 h. Conversion: 80%, ee: 98% (R)); 3-methyl-1-phenyl-1H-pyrrole-2,5-dione + NADPH -> (R)-N-phenyl-2-methylsuccinimide + NADP+ (conversion rate measured using HPLC after 48 h. Conversion: 99%, ee: 99% (R)); ethyl (2Z)-3-nitro-2-phenylprop-2-enoate + NADPH -> ethyl (2R)-3-nitro-2-phenylpropanoate + NADP+ (conversion rate measured using HPLC after 48 h. Conversion: 40%, ee: 45% (R)); [(1E)-1-nitroprop-1-en-2-yl]benzene + NADPH -> (S)-1-nitro-2-phenylpropane + NADP+ (conversion rate measured using HPLC after 48 h. Conversion: 87%, ee: 97% (S)); [(1E)-2-nitroprop-1-en-1-yl]benzene + NADPH -> 1-phenyl-2-nitropropane + NADP+ (conversion rate measured using HPLC after 48 h. Conversion: 60%, ee: racemic)
pH range: 6 (conversion rate drops to 20% at pH 6.0); 7 (highest conversion rate 54%, pH optimum); 8 (48% conversion rate)
Cloning: expressed in Escherichia coli
Names used: Achr-OYE3; enoate reductase